3-methyl-2-oxobutanoate:ferredoxin oxidoreductase (decarboxylating;CoA-2-methylpropanoylating)
KEGG reaction R07160

Equation
3-Methyl-2-oxobutanoic acid + CoA + 2 Oxidized ferredoxin <=> 2-Methylpropanoyl-CoA + CO2 + 2 Reduced ferredoxin + H+

Compounds
  CoA (C00010, C21H36N7O16P3S)
  CO2 (C00011, CO2)
  H+ (C00080, H)
  Reduced ferredoxin (C00138)
  Oxidized ferredoxin (C00139)
  3-Methyl-2-oxobutanoic acid (C00141, C5H8O3)
  2-Methylpropanoyl-CoA (C00630, C25H42N7O17P3S)

Substrate-product pairs
  CoA / 2-Methylpropanoyl-CoA (RC00004)
  3-Methyl-2-oxobutanoic acid / 2-Methylpropanoyl-CoA (RC02856)

Pathways
  Valine, leucine and isoleucine degradation (map00280)
  2-Oxocarboxylic acid metabolism (map01210)

Enzymes
  3-methyl-2-oxobutanoate dehydrogenase (ferredoxin) (EC 1.2.7.7)

Orthologs
  2-oxoisovalerate ferredoxin oxidoreductase alpha subunit (vorA, K00186)
  2-oxoisovalerate ferredoxin oxidoreductase beta subunit (vorB, K00187)
  2-oxoisovalerate ferredoxin oxidoreductase delta subunit (vorD, K00188)
  2-oxoisovalerate/pyruvate ferredoxin oxidoreductase gamma subunit (vorG, porG, K00189)

Cross-references
  RHEA: 11715
